# SQSTM1
Type: protein
Organism: Homo sapiens
Identifier: Q13501
Protein name: Sequestosome-1

Curated causal relations that act on it:
BNIP1 (Vesicle transport protein SEC20) up-regulates the activity of SQSTM1 by binding.
  Evidence (PMID 21931693; Homo sapiens, HEK-293 cell): RNF185 functions as a ubiquitin E3 ligase, enabling BNIP1-p62 interaction. BNIP1 is polyubiquitinated by RNF185 and associates with autophagy receptor p62. In addition, we checked the endogenous localization of BNIP1 and p62 in HeLa cells (Fig. 7F). Alexa Fluor 488 conjugated endogenous BNIP1 and TRITIC conjugated endogenous p62 overlapped well in the cytoplasm, further providing the locational evidence for the recruitment of p62 by BNIP1.

GABARAPL1 (Gamma-aminobutyric acid receptor-associated protein-like 1) up-regulates the activity of SQSTM1 by binding.
  Evidence (PMID 17580304; Homo sapiens, HeLa cell): P62 binds both to lc3a and -b and the related gabarap family proteins/this interaction is necessary for autophagic degradation of p62-positive cytoplasmic inclusion bodies containing ubiquitinated proteins. We also demonstrate that alis are indistinguisha

GABARAPL2 (Gamma-aminobutyric acid receptor-associated protein-like 2) up-regulates the activity of SQSTM1 by binding.
  Evidence (PMID 17580304; Homo sapiens, HeLa cell): P62 binds both to lc3a and -b and the related gabarap family proteins/this interaction is necessary for autophagic degradation of p62-positive cytoplasmic inclusion bodies containing ubiquitinated proteins. We also demonstrate that alis are indistinguisha

MAP1LC3A (Microtubule-associated protein 1 light chain 3 alpha) up-regulates SQSTM1 by binding.
  Evidence (PMID 17580304; Homo sapiens): Sqstm1/p62 (named a170 in the mouse;hereafter p62) is the first proposed example of such proteins (bj_?_?Rk_?_?Y et al.,2005). It binds polyubiquitinated protein aggregates via its uba domain and interacts with lc3 on the autophagosome/ this interaction is necessary for autophagic degradation of p62-positive cytoplasmic inclusion bodies containing ubiquitinated proteins. We also demonstrate that alis are indistinguishable from p62 inclusion bodies and that p62 is required for their formation.
  Evidence (PMID 19250911; Homo sapiens): Sqstm1/p62 (named a170 in the mouse;hereafter p62) is the first proposed example of such proteins (bj_?_?Rk_?_?Y et al.,2005). It binds polyubiquitinated protein aggregates via its uba domain and interacts with lc3 on the autophagosome/ this interaction is necessary for autophagic degradation of p62-positive cytoplasmic inclusion bodies containing ubiquitinated proteins. We also demonstrate that alis are indistinguishable from p62 inclusion bodies and that p62 is required for their formation.

MAP1LC3B (Microtubule-associated protein 1 light chain 3 beta) up-regulates SQSTM1 by binding.
  Evidence (PMID 19250911; Homo sapiens): Sqstm1/p62 (named a170 in the mouse;hereafter p62) is the first proposed example of such proteins (bj_?_?Rk_?_?Y et al.,2005). It binds polyubiquitinated protein aggregates via its uba domain and interacts with lc3 on the autophagosome/ this interaction is necessary for autophagic degradation of p62-positive cytoplasmic inclusion bodies containing ubiquitinated proteins. We also demonstrate that alis are indistinguishable from p62 inclusion bodies and that p62 is required for their formation.
  Evidence (PMID 17580304; Homo sapiens): Sqstm1/p62 (named a170 in the mouse;hereafter p62) is the first proposed example of such proteins (bj_?_?Rk_?_?Y et al.,2005). It binds polyubiquitinated protein aggregates via its uba domain and interacts with lc3 on the autophagosome/ this interaction is necessary for autophagic degradation of p62-positive cytoplasmic inclusion bodies containing ubiquitinated proteins. We also demonstrate that alis are indistinguishable from p62 inclusion bodies and that p62 is required for their formation.

NBR1 (Next to BRCA1 gene 1 protein) up-regulates SQSTM1 by binding.
  Evidence (PMID 19250911; Homo sapiens): Nbr1 and p62 interact and form oligomers.

PEX5 (Peroxisomal targeting signal 1 receptor) up-regulates the activity of SQSTM1 by binding; regulator modified by ubiquitination:Lys209.
  Evidence (PMID 26344566; Homo sapiens, HEK-293 cell): Specificity for autophagy of peroxisomes (pexophagy) is provided by ATM phosphorylation of PEX5 at Ser 141, which promotes PEX5 monoubiquitylation at Lys 209, and recognition of ubiquitylated PEX5 by the autophagy adaptor protein p62, directing the autophagosome to peroxisomes to induce pexophagy.

CDK1 (Cyclin-dependent kinase 1) up-regulates SQSTM1 by phosphorylation at Ser272 (RSRLTPVsPESSSTE), Thr269 (GGKRSRLtPVSPESS); acting in CyclinB/CDK1.
  Evidence (PMID 20974803; Homo sapiens): Here we show that cdk1 phosphorylates p62 in vitro and in vivo at t269 and s272, which is necessary for the maintenance of appropriate cyclin b1 levels and the levels of cdk1 activity necessary to allow cells to properly enter and exit mitosis.

CSNK1A1 (Casein kinase I isoform alpha) up-regulates the activity of SQSTM1 by phosphorylation at Ser349 (SSKEVDPsTGELQSL).
  Evidence (PMID 37723657; Mus musculus): Mechanistically, CSNK1A1 interacted with STING1 upon the CGAS-STING1 pathway activation and promoted STING1 autophagic degradation by enhancing the phosphorylation of SQSTM1/p62 at serine 351 (serine 349 in human), which was critical for SQSTM1-mediated STING1 autophagic degradation.

CyclinB/CDK1 (complex: CDK1, CCNB1) up-regulates SQSTM1 by phosphorylation at Ser272 (RSRLTPVsPESSSTE), Thr269 (GGKRSRLtPVSPESS).
  Evidence (PMID 20974803; Homo sapiens, lung cancer cell): Here we show that cdk1 phosphorylates p62 in vitro and in vivo at t269 and s272, which is necessary for the maintenance of appropriate cyclin b1 levels and the levels of cdk1 activity necessary to allow cells to properly enter and exit mitosis.

MAP3K3 (Mitogen-activated protein kinase kinase kinase 3) up-regulates the activity of SQSTM1 by phosphorylation at Thr269 (GGKRSRLtPVSPESS), Ser272 (RSRLTPVsPESSSTE).
  Evidence (PMID 26279575; Homo sapiens): MEKK3 overexpression, but not that of a kinase dead mutant, was able to induce the phosphorylation of p62 at T269 and S272 (XREF_FIG), which correlated with mTORC1 activation (XREF_FIG), suggesting that MEKK3 could be a bona fide regulator of p62 phosphorylation and mTORC1 activity.

MELK (Maternal embryonic leucine zipper kinase) up-regulates the activity of SQSTM1 by phosphorylation.
  Evidence (PMID 29212029; Homo sapiens): Consistent with our SILAC experiments, MELK directly phosphorylated SQSTM1 (XREF_FIG). Furthermore, we show that MELK promotes melanoma growth by activating NF-kappaB pathway activity via Sequestosome 1 (SQSTM1 and p62).

PRKCD (Protein kinase C delta type) up-regulates the activity of SQSTM1 by phosphorylation at Ser349 (SSKEVDPsTGELQSL).
  Evidence (PMID 28846113; Homo sapiens): Data presented here suggested that Vps34 stimulates tumor development mainly through PKC-δ- activation of p62. In conclusion, elevation of Vps34 results in tumor progression via the PKC-δ-phosphorylation of p62 at S349 and PKC-δ involved phosphorylation of Raf 1 at Y340/341. Vps34 induces PKC-δ-dependent phosphorylation of p62.

TBK1 (Serine/threonine-protein kinase TBK1) up-regulates SQSTM1 by phosphorylation at Ser403 (ESLSQMLsMGFSDEG).
  Evidence (PMID 22921120; Homo sapiens, macrophage): Tbk-1 coordinated assembly and function of the autophagic machinery and phosphorylated the autophagic adaptor p62 (sequestosome 1) on ser-403, a residue essential for its role in autophagic clearance.

RNF26 (E3 ubiquitin-protein ligase RNF26) up-regulates the activity of SQSTM1 by ubiquitination.
  Evidence (PMID 27368102; Homo sapiens, HeLa cell): SQSTM1 Is a Substrate for RNF26 and the DUB USP15. Catalytically competent RNF26 (light red) recruits SQSTM1 (blue) and mediates ubiquitin ligation (red), which serves to attract UBDs of specific vesicle-associated adaptors.

FBXO3 (F-box only protein 3) destabilizes SQSTM1 by binding.
  Evidence (PMID 25721664; Homo sapiens, HEK-293 cell): F-box protein Fbxo3 targets Smurf1 ubiquitin ligase for ubiquitination and degradation. Here we show that another F-box protein Fbxo3, belonging to the FBXO type protein family, also interacts with and targets Smurf1 for poly-ubiquitination and proteasomal degradation. The SCF complex is composed of F-box protein, Skp1, Cullin1 (Cul1) and ROC1. Fbxo3, whose substrates are few, forms SCF Fbxo3 ubiquitin ligase and regulates the degradations of Fbxl2, p62, HIPK2 and p300 through the ubiquitin-proteasome pathway.

USP15 (Ubiquitin carboxyl-terminal hydrolase 15) down-regulates the activity of SQSTM1 by deubiquitination.
  Evidence (PMID 27368102; Homo sapiens, HeLa cell): SQSTM1 Is a Substrate for RNF26 and the DUB USP15. Catalytically competent RNF26 (light red) recruits SQSTM1 (blue) and mediates ubiquitin ligation (red), which serves to attract UBDs of specific vesicle-associated adaptors. Dissociation of the RNF26/SQSTM1 complex, promoted by the DUB USP15 (yellow), releases target vesicles for (4) fast transport into the cell periphery.

EGFR (Epidermal growth factor receptor) down-regulates the activity of SQSTM1 by phosphorylation at Tyr433 (AALDTIQySKHPPPL).
  Evidence (PMID 31931029; Homo sapiens): Here we found that EGFR-stimulated phosphorylation of SQSTM1 at tyrosine 433 induces dimerization of its UBA domain, which disturbs the sequestration function of SQSTM1 and causes autophagic flux blocking.

ULK1 (Serine/threonine-protein kinase ULK1) destabilizes SQSTM1 by phosphorylation at Ser403 (ESLSQMLsMGFSDEG).
  Evidence (PMID 25040165; Homo sapiens): ULK1 phosphorylates p62 at the Ser403 site.

Cullin 1-RBX1-Skp1 (complex: RBX1, SKP1, CUL1) destabilizes SQSTM1 by polyubiquitination.
  Evidence (PMID 25721664; Homo sapiens, HEK-293 cell): F-box protein Fbxo3 targets Smurf1 ubiquitin ligase for ubiquitination and degradation. Here we show that another F-box protein Fbxo3, belonging to the FBXO type protein family, also interacts with and targets Smurf1 for poly-ubiquitination and proteasomal degradation. The SCF complex is composed of F-box protein, Skp1, Cullin1 (Cul1) and ROC1. Fbxo3, whose substrates are few, forms SCF Fbxo3 ubiquitin ligase and regulates the degradations of Fbxl2, p62, HIPK2 and p300 through the ubiquitin-proteasome pathway.

NEDD4 (E3 ubiquitin-protein ligase NEDD4) destabilizes SQSTM1 by ubiquitination.
  Evidence (PMID 28085563; Homo sapiens): Depletion of NEDD4 dramatically reduced the LC3 protein level and elevated the SQSTM1 protein level. Furthermore, SQSTM1 is ubiquitinated by NEDD4 while LC3 functions as an activator of NEDD4 ligase activity.

PRKN (E3 ubiquitin-protein ligase parkin) destabilizes SQSTM1 by ubiquitination at Lys13 (VKAYLLGkEDAAREI).
  Evidence (PMID 26746706; Homo sapiens): Once activated, parkin interacts with and subsequently ubiquitinates p62 at the K13 residue, resulting in the degradation of p62 via the proteasomal dependent pathway.

TRIM21 (E3 ubiquitin-protein ligase TRIM21) down-regulates the activity of SQSTM1 by ubiquitination at Lys7 (kAYLLGKE).
  Evidence (PMID 26942676; Homo sapiens): TRIM21 directly ubiquitylates p62 at residue K7 to inhibit its oligomerization and sequestration function. TRIM21 negatively regulates p62 mediated sequestration of Keap1 and antioxidant response.